Kynurenine Pathway Metabolites as Biomarkers in Alzheimer's Disease
Kynurenine Pathway Metabolites as Biomarkers in Alzheimer's Disease. Yuqing Liang, et al. Dis Markers. 2022;2022:9484217. PMC8791723, F1

The kynurenine pathway of L-tryptophan metabolism. Green-filled ovals are the metabolic breakdown products in L-tryptophan metabolism, and cloud-like boxes filled with yellow are enzymes needed for oxidative and reductive reactions. L-TRP: L-tryptophan; 5-HT: 5-hydroxytryptophan; MT: melatonin; IDO: indoleamine-2,3-dioxygenase; TDO: tryptophan 2,3-dioxygenase; NFKYN: n-formyl-L-kynurenine; FMID: formamidase; KYN: kynurenine; KYNU: kynureninase; KMO: kynurenine 3-monooxygenase; KAT I-IV: kynurenine aminotransferase I-IV; AA: anthranilic acid; 3-HK: 3-hydroxy-L-kynurenine; KYNA: kynurenic acid; 3-HANA: 3-hydroxyanthranilic acid; XA: xanthurenic acid; 3-HAAO: 3-hydroxyanthranillate-3,4-dixogygenase; CA: cinnabarinic acid; ACMS: α-amino-β-carboxymuconate-ε-semialdehyde; ACMSD: ACMS decarboxylate; QA: quinolinic acid; PA: picolinic acid; QPRT: quinolone phosphoribosyl transferase; NAD: nicotinamide adenine dinucleotide.

Text mining of the figure suggests these Homo sapiens genes: KYNU, IDO1, IDO2, KMO, ACMSD
Text mining of the figure suggests these Mus musculus genes: Kynu, Ido1, Ido2, Kmo, Acmsd
